Pathway figure: Mitochondrial-derived peptides in retrograde signalling
Paper: Small but mighty: mitochondrial DNA at the centre of retrograde signalling. Eve Harding, et al. Cell Commun Signal. 2026;24(NA). PMC13173781, F5
Candidate Homo sapiens genes, from OCR of the figure and alias matching: BAX, CNTFR, FPR2, ECT

Caption: Mitochondrial-derived peptides in retrograde signalling. mtDNA contains short open reading frames that produce small peptides. These peptides can exit the mitochondria via various pathways, including membrane permeabilisation, fission-fusion mechanisms, vesicular transport, and transport complexes such as VDAC and BAK/BAX allowing these peptides to initiate retrograde signalling by either translocating to the nucleus to modulate mitochondrial biogenesis or can exit the cell by budding into MDVs, and being released to bind to extracellular receptors that initiate signalling pathways such as AMPK, ERK and PI3K pathways that modulate mitochondrial biogenesis, ETC improvement and metabolic alterations. Additionally, MDPs can indirectly initiate retrograde signalling by inhibiting BAK/BAX proteins or binding to complex I of the ETC, thereby affecting mitochondrial homeostasis and altering metabolites that can trigger retrograde responses
